# putative hydrolase
KEGG ortholog K04477
Symbol: ycdX

## Functional classification
- KEGG Orthology (KO) > Not Included in Pathway or Brite > Poorly characterized > General function prediction only

## Genes in model organisms
- Escherichia coli K-12 MG1655: ycdX
- Mycobacterium tuberculosis H37Rv: Rv3856c

## Cross-references
- COG: COG1387

## References
- Teplyakov A et al. Crystal structure of the Escherichia coli YcdX protein reveals a trinuclear zinc active site. Proteins 51:315-8 (2003) PMID:12661000
- Redelberger D et al. YcdY protein of Escherichia coli, an atypical member of the TorD chaperone family. J Bacteriol 193:6512-6 (2011) PMID:21965574
